Type: synthetic organic

Targets:
- Liver X receptor-α [Nr1h3] (antagonist, inverse agonist; pIC50 6.7; mouse; PMID 23237488)
- Liver X receptor-β [Nr1h2] (antagonist, inverse agonist; pIC50 7.4; mouse; PMID 23237488)

Ligand: SR9238